Hepatocellular carcinoma - Homo sapiens (human)
KEGG pathway hsa05225
Organism: Homo sapiens (human) (Eukaryotes > Animals > Mammals > Primates)
Class: Human Diseases > Cancer: specific types

Hepatocellular carcinoma (HCC) is a major type of primary liver cancer and one of the rare human neoplasms etiologically linked to viral factors. It has been shown that, after HBV/HCV infection and alcohol or aflatoxin B1 exposure, genetic and epigenetic changes occur. The recurrent mutated genes were found to be highly enriched in multiple key driver signaling processes, including telomere maintenance, TP53, cell cycle regulation, the Wnt/beta-catenin pathway (CTNNB1 and AXIN1), the phosphatidylinositol-3 kinase (PI3K)/AKT/mammalian target of rapamycin (mTOR) pathway. Recent studies using whole-exome sequencing have revealed recurrent mutations in new driver genes involved in the chromatin remodelling (ARID1A and ARID2) and the oxidative stress (NFE2L2) pathways.

[Interactions and regulation]
- TGFA activates EGFR.
- EGFR activates SHC2 group (SHC2, SHC4, SHC3, SHC1) and PIK3CA group (PIK3CA, PIK3CB, PIK3CD, PIK3R1, PIK3R2, PIK3R3).
- EGFR indirectly activates PLCG1/PLCG2.
- SHC2 group activates GRB2.
- GRB2 activates SOS1/SOS2.
- SOS1/SOS2 activates HRAS/KRAS/NRAS.
- HRAS/KRAS/NRAS activates ARAF/RAF1/BRAF.
- ARAF/RAF1/BRAF activates MAP2K1/MAP2K2 by phosphorylation.
- MAP2K1/MAP2K2 activates MAPK1/MAPK3 by phosphorylation.
- PLCG1/PLCG2 activates D-myo-Inositol 1,4,5-trisphosphate and Diacylglycerol.
- Diacylglycerol activates PRKCA/PRKCB/PRKCG.
- PRKCA/PRKCB/PRKCG activates ELK1.
- D-myo-Inositol 1,4,5-trisphosphate indirectly activates Calcium cation.
- Calcium cation activates PRKCA/PRKCB/PRKCG.
- PIK3CA group activates Phosphatidylinositol-3,4,5-trisphosphate.
- Phosphatidylinositol-3,4,5-trisphosphate activates AKT3/AKT1/AKT2.
- AKT3/AKT1/AKT2 indirectly activates MTOR.
- AKT3/AKT1/AKT2 inhibits BAD.
- BAD inhibits BCL2L1.
- MTOR activates RPS6KB1/RPS6KB2.
- RB1 has lost its interaction with E2F1/E2F2/E2F3.
- IGF2 activates IGF1R.
- IGF1R activates SHC2 group and PIK3CA group.
- The complex of TERT + TERC activates DNA.
- PTEN has lost its interaction with Phosphatidylinositol-3,4,5-trisphosphate.
- TP53 has lost its interaction with CDKN1A, GADD45G/GADD45A/GADD45B, BAX, BAK1, DDB2 and POLK.
- CDKN2A has lost its interaction with the complex of CDK4/CDK6 + CCND1.
- The complex of CDK4/CDK6 + CCND1 phosphorylates RB1.
- RB1 dissociates from E2F1/E2F2/E2F3.
- TGFB1/TGFB2/TGFB3 activates the complex of TGFBR1 + TGFBR2.
- The complex of TGFBR1 + TGFBR2 has lost its interaction with SMAD2/SMAD3.
- SMAD2/SMAD3 binds SMAD4.
- WNT16 group (WNT16, WNT4, WNT1, WNT2, WNT3, WNT5A, WNT6, WNT7A, WNT7B, WNT8A, WNT8B, WNT10B, WNT11, WNT2B, WNT9A, WNT9B, WNT10A, WNT5B, WNT3A) activates the complex of LRP6/LRP5 + FZD10 group (FZD10, FZD2, FZD5, FZD3, FZD1, FZD4, FZD6, FZD7, FZD8, FZD9).
- FZD10 group activates DVL1/DVL2/DVL3.
- DVL1/DVL2/DVL3 binds FRAT1/FRAT2.
- DVL1/DVL2/DVL3 inhibits GSK3B.
- Superoxide inhibits KEAP1.
- KEAP1 inhibits NFE2L2.
- Acrolein inhibits KEAP1.
- Hydroperoxyl radical inhibits KEAP1.
- 4-Hydroxynonenal inhibits KEAP1.
- The complex of AXIN1/AXIN2 + APC2/APC + GSK3B inhibits the complex of CSNK1A1L/CSNK1A1 + CTNNB1 by phosphorylation.
- Hydrogen peroxide inhibits KEAP1.
- Nitric oxide inhibits KEAP1.
- CTNNB1 activates LEF1 group (LEF1, TCF7, TCF7L2, TCF7L1).
- LEF1 group induces expression of MYC and CCND1.
- Hydroxyl radical inhibits KEAP1.
- NFE2L2 induces expression of HMOX1, NQO1, GSTO2 group (GSTO2, GSTA5, GSTA1, GSTA2, GSTA3, GSTA4, GSTM1, GSTM2, GSTM3, GSTM4, GSTM5, GSTP1, GSTT1, GSTT2, MGST1, MGST2, MGST3, GSTT2B, GSTO1) and TXNRD2/TXNRD3/TXNRD1.
- HGF activates MET.
- MET activates GRB2 and GAB1.
- GAB1 activates PIK3CA group.
- AKT3/AKT1/AKT2 inhibits BAD by phosphorylation.
- The complex of ARID1B/ARID1A + ACTB/ACTG1 + PHF10/DPF3/DPF1 + ACTL6B/ACTL6A + SMARCD1/SMARCD2/SMARCD3 + SMARCE1 binds the complex of SMARCB1 + SMARCC1/SMARCC2 + SMARCA2/SMARCA4.
- The complex of SMARCB1 + SMARCC1/SMARCC2 + SMARCA2/SMARCA4 binds the complex of ARID2 + PBRM1 + SMARCE1 + BRD7 + ACTB/ACTG1 + ACTL6B/ACTL6A + SMARCD1/SMARCD2/SMARCD3 + PHF10/DPF3/DPF1.

[Genes]
- AKT3 (10000): AKT serine/threonine kinase 3 [K04456; EC 2.7.11.1]
- FRAT1 (10023): FRAT regulator of Wnt signaling pathway 1 [K03069]
- CDK4 (1019): cyclin dependent kinase 4 [K02089; EC 2.7.11.22]
- CDK6 (1021): cyclin dependent kinase 6 [K02091; EC 2.7.11.22]
- CDKN1A (1026): cyclin dependent kinase inhibitor 1A [K06625]
- CDKN2A (1029): cyclin dependent kinase inhibitor 2A [K06621]
- APC2 (10297): APC regulator of Wnt signaling pathway 2 [K02085]
- TXNRD2 (10587): thioredoxin reductase 2 [K22182; EC 1.8.1.9]
- GADD45G (10912): growth arrest and DNA damage inducible gamma [K04402]
- P3R3URF-PIK3R3 (110117499): P3R3URF-PIK3R3 readthrough [K02649]
- FZD10 (11211): frizzled class receptor 10 [K02842]
- TXNRD3 (114112): thioredoxin reductase 3 [K22182; EC 1.8.1.9]
- GSTO2 (119391): glutathione S-transferase omega 2 [K00799; EC 2.5.1.18]
- CSNK1A1L (122011): casein kinase 1 alpha 1 like [K08957; EC 2.7.11.1]
- CSNK1A1 (1452): casein kinase 1 alpha 1 [K08957; EC 2.7.11.1]
- CTNNB1 (1499): catenin beta 1 [K02105]
- DDB2 (1643): damage specific DNA binding protein 2 [K10140]
- GADD45A (1647): growth arrest and DNA damage inducible alpha [K04402]
- NQO1 (1728): NAD(P)H quinone dehydrogenase 1 [K00355; EC 1.6.5.2]
- DVL1 (1855): dishevelled segment polarity protein 1 [K02353]
- DVL2 (1856): dishevelled segment polarity protein 2 [K02353]
- DVL3 (1857): dishevelled segment polarity protein 3 [K02353]
- E2F1 (1869): E2F transcription factor 1 [K06620, K17454]
- E2F2 (1870): E2F transcription factor 2 [K09389]
- E2F3 (1871): E2F transcription factor 3 [K06620]
- EGFR (1956): epidermal growth factor receptor [K04361; EC 2.7.10.1]
- ARID2 (196528): AT-rich interaction domain 2 [K11765]
- ELK1 (2002): ETS transcription factor ELK1 [K04375]
- AKT1 (207): AKT serine/threonine kinase 1 [K04456; EC 2.7.11.1]
- AKT2 (208): AKT serine/threonine kinase 2 [K04456; EC 2.7.11.1]
- GSTA5 (221357): glutathione S-transferase alpha 5 [K00799; EC 2.5.1.18]
- FRAT2 (23401): FRAT regulator of Wnt signaling pathway 2 [K03096]
- MTOR (2475): mechanistic target of rapamycin kinase [K07203; EC 2.7.11.1]
- FZD2 (2535): frizzled class receptor 2 [K02235]
- GAB1 (2549): GRB2 associated binding protein 1 [K09593]
- SHC2 (25759): SHC adaptor protein 2 [K06279, K17447]
- GSTT4 (25774): glutathione S-transferase theta 4 [K00799; EC 2.5.1.18]
- GRB2 (2885): growth factor receptor bound protein 2 [K04364]
- BRD7 (29117): bromodomain containing 7 [K11723]
- GSK3B (2932): glycogen synthase kinase 3 beta [K03083; EC 2.7.11.26]
- GSTA1 (2938): glutathione S-transferase alpha 1 [K00799; EC 2.5.1.18]
- GSTA2 (2939): glutathione S-transferase alpha 2 [K00799; EC 2.5.1.18]
- GSTA3 (2940): glutathione S-transferase alpha 3 [K00799; EC 2.5.1.18]
- GSTA4 (2941): glutathione S-transferase alpha 4 [K00799; EC 2.5.1.18]
- GSTM1 (2944): glutathione S-transferase mu 1 [K00799; EC 2.5.1.18]
- GSTM2 (2946): glutathione S-transferase mu 2 [K00799; EC 2.5.1.18]
- GSTM3 (2947): glutathione S-transferase mu 3 [K00799; EC 2.5.1.18]
- GSTM4 (2948): glutathione S-transferase mu 4 [K00799; EC 2.5.1.18]
- GSTM5 (2949): glutathione S-transferase mu 5 [K00799; EC 2.5.1.18]
- GSTP1 (2950): glutathione S-transferase pi 1 [K00799, K23790; EC 2.5.1.18, 2.5.1.18]
- GSTT1 (2952): glutathione S-transferase theta 1 [K00799; EC 2.5.1.18]
- GSTT2 (2953): glutathione S-transferase theta 2 (gene/pseudogene) [K00799; EC 2.5.1.18]
- HGF (3082): hepatocyte growth factor [K05460]
- HMOX1 (3162): heme oxygenase 1 [K00510; EC 1.14.14.18]
- APC (324): APC regulator of Wnt signaling pathway [K02085]
- HRAS (3265): HRas proto-oncogene, GTPase [K02833]
- IGF1R (3480): insulin like growth factor 1 receptor [K05087; EC 2.7.10.1]
- IGF2 (3481): insulin like growth factor 2 [K13769]
- ARAF (369): A-Raf proto-oncogene, serine/threonine kinase [K08845; EC 2.7.11.1]
- KRAS (3845): KRAS proto-oncogene, GTPase [K07827]
- SHC4 (399694): SHC adaptor protein 4 [K06279, K17449]
- LRP6 (4040): LDL receptor related protein 6 [K03068]
- LRP5 (4041): LDL receptor related protein 5 [K03068]
- SMAD2 (4087): SMAD family member 2 [K04500]
- SMAD3 (4088): SMAD family member 3 [K04500, K23605]
- SMAD4 (4089): SMAD family member 4 [K04501]
- MET (4233): MET proto-oncogene, receptor tyrosine kinase [K05099; EC 2.7.10.1]
- MGST1 (4257): microsomal glutathione S-transferase 1 [K00799; EC 2.5.1.18]
- MGST2 (4258): microsomal glutathione S-transferase 2 [K00799; EC 2.5.1.18]
- MGST3 (4259): microsomal glutathione S-transferase 3 [K00799; EC 2.5.1.18]
- MYC (4609): MYC proto-oncogene, bHLH transcription factor [K04377]
- GADD45B (4616): growth arrest and DNA damage inducible beta [K04402]
- NFE2L2 (4780): NFE2 like bZIP transcription factor 2 [K05638]
- NRAS (4893): NRAS proto-oncogene, GTPase [K07828]
- LEF1 (51176): lymphoid enhancer binding factor 1 [K04492]
- WNT16 (51384): Wnt family member 16 [K01558]
- ACTL6B (51412): actin like 6B [K11652]
- POLK (51426): DNA polymerase kappa [K03511; EC 2.7.7.7]
- PIK3CA (5290): phosphatidylinositol-4,5-bisphosphate 3-kinase catalytic subunit alpha [K00922; EC 2.7.1.153]
- PIK3CB (5291): phosphatidylinositol-4,5-bisphosphate 3-kinase catalytic subunit beta [K00922; EC 2.7.1.153]
- PIK3CD (5293): phosphatidylinositol-4,5-bisphosphate 3-kinase catalytic subunit delta [K00922; EC 2.7.1.153]
- PIK3R1 (5295): phosphoinositide-3-kinase regulatory subunit 1 [K02649]
- PIK3R2 (5296): phosphoinositide-3-kinase regulatory subunit 2 [K02649]
- PLCG1 (5335): phospholipase C gamma 1 [K01116; EC 3.1.4.11]
- SHC3 (53358): SHC adaptor protein 3 [K06279, K17448]
- PLCG2 (5336): phospholipase C gamma 2 [K05859; EC 3.1.4.11]
- WNT4 (54361): Wnt family member 4 [K00408]
- PBRM1 (55193): polybromo 1 [K11757]
- PHF10 (55274): PHD finger protein 10 [K22197]
- PRKCA (5578): protein kinase C alpha [K02677; EC 2.7.11.13]
- PRKCB (5579): protein kinase C beta [K02677, K19662; EC 2.7.11.13, 2.7.11.13]
- PRKCG (5582): protein kinase C gamma [K02677, K19663; EC 2.7.11.13, 2.7.11.13]
- MAPK1 (5594): mitogen-activated protein kinase 1 [K04371; EC 2.7.11.24]
- MAPK3 (5595): mitogen-activated protein kinase 3 [K04371; EC 2.7.11.24]
- MAP2K1 (5604): mitogen-activated protein kinase kinase 1 [K04368; EC 2.7.12.2]
- MAP2K2 (5605): mitogen-activated protein kinase kinase 2 [K04369; EC 2.7.12.2]
- BAD (572): BCL2 associated agonist of cell death [K02158]
- PTEN (5728): phosphatase and tensin homolog [K01110; EC 3.1.3.16, 3.1.3.48, 3.1.3.67]
- ARID1B (57492): AT-rich interaction domain 1B [K11653]
- BAK1 (578): BCL2 antagonist/killer 1 [K14021]
- BAX (581): BCL2 associated X, apoptosis regulator [K02159]
- RAF1 (5894): Raf-1 proto-oncogene, serine/threonine kinase [K04366; EC 2.7.11.1]
- RB1 (5925): RB transcriptional corepressor 1 [K06618]
- CCND1 (595): cyclin D1 [K04503]
- BCL2L1 (598): BCL2 like 1 [K04570]
- ACTB (60): actin beta [K05692]
- RPS6KB1 (6198): ribosomal protein S6 kinase B1 [K04688; EC 2.7.11.1]
- RPS6KB2 (6199): ribosomal protein S6 kinase B2 [K04688; EC 2.7.11.1]
- SHC1 (6464): SHC adaptor protein 1 [K06279]
- GSTT2B (653689): glutathione S-transferase theta 2B [K00799; EC 2.5.1.18]
- SMARCA2 (6595): SWI/SNF related BAF chromatin remodeling complex subunit ATPase 2 [K11647; EC 5.6.2.-]
- SMARCA4 (6597): SWI/SNF related BAF chromatin remodeling complex subunit ATPase 4 [K11647; EC 5.6.2.-]
- SMARCB1 (6598): SWI/SNF related BAF chromatin remodeling complex subunit B1 [K11648]
- SMARCC1 (6599): SWI/SNF related BAF chromatin remodeling complex subunit C1 [K11649]
- SMARCC2 (6601): SWI/SNF related BAF chromatin remodeling complex subunit C2 [K11649]
- SMARCD1 (6602): SWI/SNF related BAF chromatin remodeling complex subunit D1 [K11650]
- SMARCD2 (6603): SWI/SNF related BAF chromatin remodeling complex subunit D2 [K11650]
- SMARCD3 (6604): SWI/SNF related BAF chromatin remodeling complex subunit D3 [K11650]
- SMARCE1 (6605): SWI/SNF related BAF chromatin remodeling complex subunit E1 [K11651]
- SOS1 (6654): SOS Ras/Rac guanine nucleotide exchange factor 1 [K03099]
- SOS2 (6655): SOS Ras/Rho guanine nucleotide exchange factor 2 [K03099]
- BRAF (673): B-Raf proto-oncogene, serine/threonine kinase [K04365; EC 2.7.11.1]
- TCF7 (6932): transcription factor 7 [K02620]
- TCF7L2 (6934): transcription factor 7 like 2 [K04491]
- TERC (7012): telomerase RNA component [K22183]
- TERT (7015): telomerase reverse transcriptase [K11126; EC 2.7.7.49]
- TGFA (7039): transforming growth factor alpha [K08774]
- TGFB1 (7040): transforming growth factor beta 1 [K13375]
- TGFB2 (7042): transforming growth factor beta 2 [K13376]
- TGFB3 (7043): transforming growth factor beta 3 [K13377]
- TGFBR1 (7046): transforming growth factor beta receptor 1 [K04674; EC 2.7.11.30]
- TGFBR2 (7048): transforming growth factor beta receptor 2 [K04388; EC 2.7.11.30]
- ACTG1 (71): actin gamma 1 [K05692]
- TP53 (7157): tumor protein p53 [K04451]
- TXNRD1 (7296): thioredoxin reductase 1 [K22182; EC 1.8.1.9]
- WNT1 (7471): Wnt family member 1 [K03209]
- WNT2 (7472): Wnt family member 2 [K00182]
- WNT3 (7473): Wnt family member 3 [K00312]
- WNT5A (7474): Wnt family member 5A [K00444]
- WNT6 (7475): Wnt family member 6 [K00445]
- WNT7A (7476): Wnt family member 7A [K00572]
- WNT7B (7477): Wnt family member 7B [K00572]
- WNT8A (7478): Wnt family member 8A [K00714]
- WNT8B (7479): Wnt family member 8B [K00714]
- WNT10B (7480): Wnt family member 10B [K01357]
- WNT11 (7481): Wnt family member 11 [K01384]
- WNT2B (7482): Wnt family member 2B [K00182]
- WNT9A (7483): Wnt family member 9A [K01064]
- WNT9B (7484): Wnt family member 9B [K01064]
- FZD5 (7855): frizzled class receptor 5 [K02375]
- FZD3 (7976): frizzled class receptor 3 [K02329]
- WNT10A (80326): Wnt family member 10A [K01357]
- WNT5B (81029): Wnt family member 5B [K00444]
- DPF3 (8110): double PHD fingers 3 [K22198]
- DPF1 (8193): double PHD fingers 1 [K22198]
- ARID1A (8289): AT-rich interaction domain 1A [K11653]
- AXIN1 (8312): axin 1 [K02157]
- AXIN2 (8313): axin 2 [K04385]
- FZD1 (8321): frizzled class receptor 1 [K02432]
- FZD4 (8322): frizzled class receptor 4 [K02354]
- FZD6 (8323): frizzled class receptor 6 [K02376]
- FZD7 (8324): frizzled class receptor 7 [K02432]
- FZD8 (8325): frizzled class receptor 8 [K02375]
- FZD9 (8326): frizzled class receptor 9 [K02842]
- TCF7L1 (83439): transcription factor 7 like 1 [K04490]
- PIK3R3 (8503): phosphoinositide-3-kinase regulatory subunit 3 [K02649]
- ACTL6A (86): actin like 6A [K11340]
- WNT3A (89780): Wnt family member 3A [K00312]
- GSTO1 (9446): glutathione S-transferase omega 1 [K00799; EC 2.5.1.18]
- KEAP1 (9817): kelch like ECH associated protein 1 [K10456]

[Compounds on the reference map, across all species]
Hydrogen peroxide; DNA; Calcium cation; Diacylglycerol; Nitric oxide; Superoxide; D-myo-Inositol 1,4,5-trisphosphate; Acrolein; Phosphatidylinositol-3,4,5-trisphosphate; Vinyl chloride; Aflatoxin B1; Hydroxyl radical; Hydroperoxyl radical; 4-Hydroxynonenal

[Network elements]
- Mutation-activated MET to RAS-ERK signaling pathway (N00005): MET* -> GRB2 -> SOS -> RAS -> RAF -> MEK -> ERK -> CCND1
- Mutation-activated MET to PI3K signaling pathway (N00044): MET* -> GAB1 -> PI3K -> PIP3 -> AKT -| BAD
- Mutation-activated PI3K to PI3K signaling pathway (N00049): PI3K* -> PIP3 -> AKT -> MTOR -> S6K
- Mutation-inactivated PTEN to PI3K signaling pathway (N00052): PTEN* // PIP3 -> AKT
- Mutation-activated CTNNB1 to Wnt signaling pathway (N00058): (GSK3B+AXIN+APC) // CTNNB1* -> TCF/LEF => (BIRC5,MYC,CCND1)
- FZD7-overexpression to Wnt signaling pathway (N00059): WNT -> (FZD7*+LRP5/6) -> (DVL+FRAT) -| (GSK3B+AXIN+APC) -| CTNNB1 -> TCF/LEF => (MYC,CCND1)
- Deleted p16(INK4a) to p16-cell cycle G1/S (N00071): CDKN2A* // (CCND+CDK4/6) -> RB1 // E2F
- Loss of RB1 to cell cycle G1/S (N00074): RB1* // E2F
- Mutation-inactivated TP53 to transcription (N00115): TP53* // (CDKN1A,GADD45,BAX,BAK1,DDB2,POLK)
- TGFA-overexpression to PLCG-PKC signaling pathway (N00228): TGFA* -> EGFR -> PLCG -> IP3 -> (Ca2+,DAG) -> PKC -> ELK1
- TGFA-overexpression to RAS-ERK signaling pathway (N00230): TGFA* -> EGFR -> GRB2 -> SOS -> RAS -> RAF -> MEK -> ERK
- TGFA-overexpression to PI3K signaling pathway (N00232): TGFA* -> EGFR -> PI3K -> PIP3 -> AKT
- IGF2-overexpression to RAS-ERK signaling pathway (N00235): IGF2* -> IGF1R -> GRB2 -> SOS -> RAS -> RAF -> MEK -> ERK
- IGF2-overexpression to PI3K signaling pathway (N00236): IGF2* -> IGF1R -> PI3K -> PIP3 -> AKT -> MTOR -> S6K
- IGF1R-overexpression to RAS-ERK signaling pathway (N00237): IGF2 -> IGF1R* -> GRB2 -> SOS -> RAS -> RAF -> MEK -> ERK
- IGF1R-overexpression to PI3K signaling pathway (N00238): IGF2 -> IGF1R* -> PI3K -> PIP3 -> AKT -> MTOR -> S6K
- TERT-overexpression to telomerase activity (N00240): (TERT*+TERC) -> DNA
- TGFBR2-reduced expression to TGF-beta signaling pathway (N00241): (TGFBR2*+TGFBR1) // (SMAD2,SMAD3)
- Mutation-inactivated AXIN to Wnt signaling pathway (N00242): (GSK3B+APC) // AXIN* // CTNNB1 -> TCF/LEF => (MYC,CCND1)
- Mutation-inactivated KEAP1 to KEAP1-NRF2 signaling pathway (N00244): KEAP1* // NRF2 => (HMOX1,NQO1,GST,TXNRD1)
- Mutation-activated NRF2 to KEAP1-NRF2 signaling pathway (N00245): KEAP1 // NRF2* => (HMOX1,NQO1,GST,TXNRD1)
- HGF-overexpression to RAS-ERK signaling pathway (N00246): HGF* -> MET -> GRB2 -> SOS -> RAS -> RAF -> MEK -> ERK
- HGF-overexpression to PI3K signaling pathway (N00247): HGF* -> MET -> GAB1 -> PI3K -> PIP3 -> AKT -| BAD
- MET-overexpression to RAS-ERK signaling pathway (N00248): MET* -> GRB2 -> SOS -> RAS -> RAF -> MEK -> ERK
- MET-overexpression to PI3K signaling pathway (N00249): MET* -> GAB1 -> PI3K -> PIP3 -> AKT -| BAD

[Diseases]
- Hepatocellular carcinoma; Liver cancer (H00048)

[Drugs]
- Sorafenib tosylate (USAN); Sorafenib (USAN/INN); Regorafenib hydrate (JAN); Regorafenib (USAN/INN)

[Related pathways]
- MAPK signaling pathway; Calcium signaling pathway; Cell cycle; p53 signaling pathway; PI3K-Akt signaling pathway; Wnt signaling pathway; TGF-beta signaling pathway; Non-alcoholic fatty liver disease; Alcoholic liver disease; Hepatitis C; Hepatitis B

[References]
- Whittaker S et al. The role of signaling pathways in the development and treatment of hepatocellular carcinoma. Oncogene 29:4989-5005 (2010) doi:10.1038/onc.2010.236
- Zucman-Rossi J et al. Genetic Landscape and Biomarkers of Hepatocellular Carcinoma. Gastroenterology 149:1226-1239.e4 (2015) doi:10.1053/j.gastro.2015.05.061
- Villanueva A et al. Genomics and signaling pathways in hepatocellular carcinoma. Semin Liver Dis 27:55-76 (2007) doi:10.1055/s-2006-960171
- Breuhahn K et al. Dysregulation of growth factor signaling in human hepatocellular carcinoma. Oncogene 25:3787-800 (2006) doi:10.1038/sj.onc.1209556
- Minguez B et al. Pathogenesis of hepatocellular carcinoma and molecular therapies. Curr Opin Gastroenterol 25:186-94 (2009) doi:10.1097/MOG.0b013e32832962a1
- Kudo M. Signaling pathway and molecular-targeted therapy for hepatocellular carcinoma. Dig Dis 29:289-302 (2011) doi:10.1159/000327562
- Nault JC and Zucman-Rossi J. Genetics of hepatocellular carcinoma: the next generation. J Hepatol 60:224-6 (2014) doi:10.1016/j.jhep.2013.08.019
- Rocken C and Carl-McGrath S. Pathology and pathogenesis of hepatocellular carcinoma. Dig Dis 19:269-78 (2001) doi:10.1159/000050693
- Cornella H et al. Molecular pathogenesis of hepatocellular carcinoma. Alcohol Clin Exp Res 35:821-5 (2011) doi:10.1111/j.1530-0277.2010.01406.x
- Niu ZS et al. Genetic alterations in hepatocellular carcinoma: An update. World J Gastroenterol 22:9069-9095 (2016) doi:10.3748/wjg.v22.i41.9069
- Tannapfel A and Wittekind C. Genes involved in hepatocellular carcinoma: deregulation in cell cycling and apoptosis. Virchows Arch 440:345-52 (2002) doi:10.1007/s00428-002-0617-x
- Shiraha H et al. Human hepatocyte carcinogenesis (review). Int J Oncol 42:1133-8 (2013) doi:10.3892/ijo.2013.1829
- Nault JC et al. High frequency of telomerase reverse-transcriptase promoter somatic mutations in hepatocellular carcinoma and preneoplastic lesions. Nat Commun 4:2218 (2013) doi:10.1038/ncomms3218
- Guichard C et al. Integrated analysis of somatic mutations and focal copy-number changes identifies key genes and pathways in hepatocellular carcinoma. Nat Genet 44:694-8 (2012) doi:10.1038/ng.2256
- Praslicka BJ et al. The complex role of NRF2 in cancer: a genomic view Curr Opin Toxicol 1:37-45 (2016) doi:10.1016/j.cotox.2016.09.003
- Kansanen E et al. The Keap1-Nrf2 pathway: Mechanisms of activation and dysregulation in cancer. Redox Biol 1:45-9 (2013) doi:10.1016/j.redox.2012.10.001
- Taguchi K et al. Molecular mechanisms of the Keap1-Nrf2 pathway in stress response and cancer evolution. Genes Cells 16:123-40 (2011) doi:10.1111/j.1365-2443.2010.01473.x
- Klaunig JE et al. Oxidative stress and oxidative damage in carcinogenesis. Toxicol Pathol 38:96-109 (2010) doi:10.1177/0192623309356453
- Krupp G et al. Telomerase, immortality and cancer. Biotechnol Annu Rev 6:103-40 (2000) doi:10.1016/S1387-2656(00)06020-8
- Jafri MA et al. Roles of telomeres and telomerase in cancer, and advances in telomerase-targeted therapies. Genome Med 8:69 (2016) doi:10.1186/s13073-016-0324-x
- Shay JW. Role of Telomeres and Telomerase in Aging and Cancer. Cancer Discov 6:584-93 (2016) doi:10.1158/2159-8290.CD-16-0062
- Granito A et al. c-MET receptor tyrosine kinase as a molecular target in advanced hepatocellular carcinoma. J Hepatocell Carcinoma 2:29-38 (2015) doi:10.2147/JHC.S77038
- Vita M and Henriksson M. The Myc oncoprotein as a therapeutic target for human cancer. Semin Cancer Biol 16:318-30 (2006) doi:10.1016/j.semcancer.2006.07.015
- Qu A et al. Role of Myc in hepatocellular proliferation and hepatocarcinogenesis. J Hepatol 60:331-8 (2014) doi:10.1016/j.jhep.2013.09.024
